MNXR206618: reaction in the MetaNetX namespace

Reaction: (4R,8R,12R)-trimethyl-2E-tridecenoyl-CoA (MNXM1560418) + H2O (WATER) = 3(R)-hydroxy-(4R,8R,12R)-trimethyl-tridecanoyl-CoA (MNXM1560420)
Mass and charge balanced.
Compounds:
- (4R,8R,12R)-trimethyl-2E-tridecenoyl-CoA (MNXM1560418; vmhM:CE5938), C37H60N7O17P3S, charge -4, SMILES CC(C)CCC[C@H](C)CCC[C@H](C)/C=C/C(=O)SCCN=C([O-])CCN=C([O-])C(O)C(C)(C)COP(=O)(O)OP(=O)(O)OC[C@H]1O[C@@H](N2C=NC3=C(N)N=CN=C32)[C@@H](O)[C@H]1OP(=O)([O-])[O-]
- H2O (WATER; mnx:WATER), H2O, charge 0, SMILES [H]O[H]
- 3(R)-hydroxy-(4R,8R,12R)-trimethyl-tridecanoyl-CoA (MNXM1560420; vmhM:CE5940), C37H62N7O18P3S, charge -4, SMILES CC(C)CCCC(C)CCCC(C)C(O)CC(=O)SCCN=C([O-])CCN=C([O-])C(O)C(C)(C)COP(=O)(O)OP(=O)(O)OCC1OC(N2C=NC3=C(N)N=CN=C32)C(O)C1OP(=O)([O-])[O-]

The same reaction in each source database:
- VMH RE3087X: Water + (4R,8R,12R)-trimethyl-2E-tridecenoyl-CoA => 3(R)-hydroxy-(4R,8R,12R)-trimethyl-tridecanoyl-CoA
